Compound: 10,13-Dimethyl-11-docosyne-10,13-diol
KEGG compound C15398

## Properties
Formula: C24H46O2
Exact mass: 366.3498
Mol weight: 366.6208

## Cross-references
PubChem: 17396395
ChEBI: 79899
NIKKAJI: J803.449D
